# LexA regulon

Organism: Frankia sp. EAN1pec
Source: RegPrecise 3
Regulator type: Transcription factor
Regulation mode: repressor
Size: 13 genes in 9 operons
Method: comparative genomics reconstruction; positions are relative to the first gene's start codon

Regulated operons:
- PF02720. Site: CCGTTCGGGTGTTCTG at -75 (score 3.7). Genes: PF02720 (Franean1_3452): HNH endonuclease.
- uvrD. Site: TCGAACGTACGATCGA at -22 (score 5.1). Genes: uvrD (Franean1_5987): ATP-dependent DNA helicase II.
- dnaB. Site: TCGAACATATGTTCGA at -137 (score 5.8). Genes: dnaB (Franean1_7308): Replicative DNA helicase (EC 3.6.1.-).
- recA. Site: TCGAACGAATGTTCGG at -142 (score 5.2). Genes: recA (Franean1_6708): Recombinase A.
- lexA. Sites: TCGAACGCCTGAGCGA at -298 (score 4.9); TCGAACAGACGTTTGA at -244 (score 5.4). Genes: lexA (Franean1_1232): SOS-response repressor and protease LexA (EC 3.4.21.88).
- recA-recX. Site: TCGAACGGATGTTCGG at -138 (score 5.5). Genes: recA (Franean1_1219): Recombinase A; recX (Franean1_1220): Regulatory protein RecX.
- dprA-xerC. Site: CCGACCGTGCCTTCGA at -154 (score 4.1). Genes: dprA (Franean1_1158): DNA protecting protein DprA; xerC (Franean1_1159): Site-specific DNA-tyrosine recombinase, XerC.
- uvrA. Site: TCGAACGCGCGTTTGA at -227 (score 5.4). Genes: uvrA (Franean1_2057): Excinuclease ABC, subunit A.
- ruvC-ruvA-ruvB. Site: TCGAACGGATGTTCGT at -37 (score 5.4). Genes: ruvC (Franean1_5146): Crossover junction endodeoxyribonuclease RuvC (EC 3.1.22.4); ruvA (Franean1_5145): Holliday junction DNA helicase RuvA; ruvB (Franean1_5144): Holliday junction DNA helicase RuvB.

Biological process: SOS response
Effector: DNA damage
Regulator family: LexA
Regulator locus tag: Franean1_1232
Regulog: LexA - Frankineae/Propionibacterineae/Pseudonocardiaceae
